EC 1.17.9.1: 4-methylphenol dehydrogenase (hydroxylating) (BRENDA) (part 1 of 2)
Synonyms: EC 1.17.99.1, More, p-cresol methylhydroxylase, p-cresol methylhydroxylase A, p-cresol methylhydroxylase B, p-cresol-(acceptor) oxidoreductase (hydroxylating), p-cresolmethylhydroxylase, para-cresol methylhydroxylase, pchC, pchF, PCMH
KEGG pathways: Microbial metabolism in diverse environments
BRENDA pathways: aerobic toluene degradation
MetaCyc pathways: 4-ethylphenol degradation (anaerobic); 4-methylphenol degradation to protocatechuate

Protein:
- Pseudomonas putida, Comamonas testosteroni, Comamonas testosteroni NCIB 8955, Pseudomonas alcaligenes, Pseudomonas alcaligenes NCIB 9867, Pseudomonas putida NCIB 9866, Pseudomonas putida NCIB 9869, Geobacter metallireducens, Pseudomonas putida NCIMB 9866 [Hopper 1977, Hopper 1978, McIntire 1980, McIntire 1981, Hopper 1983, Causer 1984, McIntire 1984, Hopper 1985, Bhattacharyya 1985, Shamala 1985, McIntire 1985, Koerber 1985, Kim 1994, Shamala 1986, McIntire 1986, McIntire 1987, Keat 1978, Cunane 2000, Engst 1999, Kim 1995, Efimov 2001, Cronin 2000, Efimov 2004a, Efimov 2005, Johannes 2008]
- further papers [Chen 2014a, Chen 2014b]
- 2 enzyme forms with various MW and Km are formed during growth on 3,5-xylenol - hydroxylase A - and 4-cresol - hydroxylase B; Pseudomonas putida [Keat 1978]
- NCIMB 9869; Pseudomonas putida, Pseudomonas putida NCIMB 9869 [Efimov 2004b]
- PC-07; denitrifying bacterium, denitrifying bacterium PC-07 [Bossert 1989]
- two isozymes encoded by genes pcmI and pcmJ; Geobacter metallireducens [Peters 2007]
- C6JUF6, C6JUG1 (C6JUF6: gene pchF; C6JUG1: gene pchF); Pseudomonas fluorescens, Pseudomonas fluorescens PC24 [Joesaar 2010]
- pchF (P09788); Pseudomonas putida [Cunane 2005]

Reaction and mechanism:
- 4-methylphenol + 4 oxidized azurin + H2O = 4-hydroxybenzaldehyde + 4 reduced azurin + 4 H+ (mechanism); Pseudomonas putida [McIntire 1987]

Natural substrates and products:
- hydroxylase A is plasmid encoded and is produced constitutively, as long as the plasmid is maintained by growth on 3,5-xylenol. Hydroxylase B is induced by growth on 4-cresol; Pseudomonas putida [Hopper 1977]
- pathways of 4-cresol metabolism to benzoyl-CoA in anaerobic bacteria, detailed overview; Geobacter metallireducens [Peters 2007]
- 2,4-xylenol + acceptor + H2O -> 4-hydroxy-3-methylbenzaldehyde + reduced acceptor; Pseudomonas putida, Pseudomonas putida NCIMB 9866 [Chen 2014b]
- 4-cresol + 2 acceptor + H2O -> 4-hydroxybenzaldehyde + 2 reduced acceptor (PCMH catalyzes both the hydroxylation of 4-cresol to 4-hydroxybenzyl alcohol and the subsequent oxidation of the latter to 4-hydroxybenzaldehyde in the presence of artificial electron acceptors, the in vivo function of PCMH is to oxidize both 4-cresol and 4-hydroxybenzyl alcohol); Geobacter metallireducens [Johannes 2008]
- 4-cresol + acceptor + H2O -> 4-hydroxybenzaldehyde + reduced acceptor (degradation of the toxic p-cresol); Pseudomonas putida [Cunane 2000]
- 4-cresol + acceptor + H2O -> 4-hydroxybenzaldehyde + reduced acceptor (via intermediate 4-hydroxybenzylalcohol); Pseudomonas putida, Pseudomonas putida NCIMB 9869 [Efimov 2004a, Efimov 2004b, Efimov 2005]
- 4-cresol + acceptor + H2O -> 4-hydroxybenzaldehyde + reduced acceptor (via intermediate 4-hydroxybenzylalcohol, degradation of toxic 4-cresol); Pseudomonas putida [Cunane 2005]
- 4-cresol + acceptor + H2O -> 4-hydroxybenzyl alcohol + reduced acceptor (the obligately anaerobic Geobacter metallireducens uses the 4-cresol degradation pathway of denitrifying bacteria, PCMH catalyzes both 4-cresol hydroxylation and 4-hydroxybenzyl alcohol oxidation to the corresponding aldehyde, unusually it is located in the membrane fraction); Geobacter metallireducens [Peters 2007]
- 4-cresol + azurin + H2O -> 4-hydroxybenzaldehyde + reduced azurin (azurin is the physiological acceptor); Pseudomonas putida, Pseudomonas putida NCIB 9869 [Causer 1984]
- 4-cresol + azurin + H2O; comment, then products: azurin is the physiological acceptor 4-hydroxybenzaldehyde + reduced azurin; Pseudomonas putida [Hopper 1985]
- 4-cresol + nitrate + H2O -> 4-hydroxybenzaldehyde + ? (nitrate is the natural terminal electron acceptor); denitrifying bacterium [Bossert 1989]
- 4-hydroxybenzyl alcohol + acceptor -> 4-hydroxybenzaldehyde + reduced acceptor (PCMH catalyzes both the hydroxylation of 4-cresol to 4-hydroxybenzyl alcohol and the subsequent oxidation of the latter to 4-hydroxybenzaldehyde in the presence of artificial electron acceptors, the in vivo function of PCMH is to oxidize both 4-cresol and 4-hydroxybenzyl alcohol); Geobacter metallireducens [Johannes 2008]
- 4-methylphenol + acceptor + H2O -> 4-hydroxybenzaldehyde + reduced acceptor; Pseudomonas fluorescens, Pseudomonas fluorescens PC24 [Joesaar 2010]
- 4-methylphenol + acceptor + H2O -> 4-hydroxybenzaldehyde + reduced acceptor + H+; Pseudomonas putida, Pseudomonas putida NCIMB 9866 [Chen 2014b]

Substrates and products:
- an unusual asymmetric architecture, with an unique alphaalpha'beta2 subunit composition, and the membrane association of PCMH might be important for alternative electron transfer routes to either cytochrome c, in the case of 4-cresol oxidation, or to menaquinone, in the case of 4-hydroxybenzyl alcohol oxidation, overview, no activity with 4-hydroxybenzoate, benzoate, and acetate; Geobacter metallireducens [Peters 2007]
- enzyme requires an alkyl-substituted ring with a hydroxyl group in the para position; denitrifying bacterium, denitrifying bacterium PC-07 [Bossert 1989]
- functional modelling, overview; Geobacter metallireducens [Johannes 2008]
- no activity with 2,3-xylenol and 2,5-xylenol; Pseudomonas putida, Pseudomonas putida NCIB 9869 [Keat 1978]
- no activity with 2-cresol; Pseudomonas putida, Pseudomonas putida NCIB 9869 [McIntire 1985, Keat 1978]
- no activity with 4-methyl-2-nitrophenol, 2,4,5-trimethylphenol, 2-chloro-4,5-dimethylphenol, 2,4,6-trimethylphenol, 2,6-dibromo-4-methylphenol, L-tyrosine, 4-hydroxybenzaldehyde 3-cresol; Pseudomonas putida [McIntire 1985]
- (RS)-1-(4-hydroxyphenyl)ethanol + acceptor + H2O -> ?; Pseudomonas putida [McIntire 1985]
- 1,4-hydroxyquinone + acceptor + H2O -> ?; Pseudomonas putida [McIntire 1985]
- 2,4-xylenol + acceptor + H2O -> 3-methyl-4-hydroxybenzaldehyde + reduced acceptor; Pseudomonas putida [Chen 2014a]
- 2,4-xylenol + acceptor + H2O -> 3-methyl-4-hydroxybenzaldehyde + reduced acceptor (i.e. 2,4-dimethylphenol); denitrifying bacterium, Pseudomonas putida [Bossert 1989, Hopper 1977, McIntire 1985, Keat 1978]
- 2,4-xylenol + phenazine methosulfate + H2O -> 4-hydroxy-3-methylbenzaldehyde + reduced phenazine methosulfate + H+; Pseudomonas putida, Pseudomonas putida NCIMB 9866 [Chen 2014b]
- 2-bromo-4-methylphenol + acceptor + H2O -> 3-bromo-4-hydroxybenzaldehyde + reduced acceptor; Pseudomonas putida [McIntire 1985]
- 2-methoxy-4-methylphenol + acceptor + H2O -> 3-methoxy-4-hydroxybenzaldehyde + reduced acceptor; Pseudomonas putida [McIntire 1985]
- 3,4-dimethylphenol + acceptor + H2O -> 2-methyl-4-hydroxybenzaldehyde + reduced acceptor; denitrifying bacterium, Pseudomonas putida [Bossert 1989, Hopper 1977, McIntire 1985, Keat 1978]
- 3-fluoro-4-methylphenol + acceptor + H2O -> 2-fluoro-4-hydroxybenzaldehyde + reduced acceptor; Pseudomonas putida [McIntire 1985]
- 4-cresol + acceptor + H2O -> 4-hydroxybenzaldehyde + reduced acceptor; Pseudomonas putida, Comamonas testosteroni, Pseudomonas alcaligenes, Pseudomonas alcaligenes NCIB 9867, Comamonas testosteroni NCIB 8955, Pseudomonas putida NCIB 9869, Pseudomonas putida NCIB 9866, Geobacter metallireducens [McIntire 1981, Hopper 1983, McIntire 1984, Bhattacharyya 1985, Shamala 1985, Koerber 1985, Kim 1994, Shamala 1986, McIntire 1986, McIntire 1987, Keat 1978, Engst 1999, Kim 1995, Cronin 2000, Peters 2007, Chen 2014a]
- 4-cresol + acceptor + H2O -> 4-hydroxybenzaldehyde + reduced acceptor (4-hydroxybenzyl alcohol is an enzyme-free intermediate); Pseudomonas putida [Hopper 1978]
- 4-cresol + acceptor + H2O -> 4-hydroxybenzaldehyde + reduced acceptor (acceptor: 2,6-dichlorophenol-indophenol); denitrifying bacterium, denitrifying bacterium PC-07, Pseudomonas putida [Bossert 1989, Hopper 1977]
- 4-cresol + acceptor + H2O -> 4-hydroxybenzaldehyde + reduced acceptor (acceptor: azurin); Pseudomonas putida, Pseudomonas putida NCIB 9869 [Causer 1984]
- 4-cresol + acceptor + H2O -> 4-hydroxybenzaldehyde + reduced acceptor (acceptor: nitrate); denitrifying bacterium, denitrifying bacterium PC-07 [Bossert 1989]
- 4-cresol + acceptor + H2O -> 4-hydroxybenzaldehyde + reduced acceptor (acceptor: phenazine methosulfate); Pseudomonas putida [Hopper 1977, McIntire 1985]
- 4-cresol + acceptor + H2O -> 4-hydroxybenzaldehyde + reduced acceptor (no activity with 2,6-dichlorophenol-indophenol as acceptor); Pseudomonas putida [McIntire 1985]
- 4-cresol + acceptor + H2O -> 4-hydroxybenzaldehyde + reduced acceptor (no activity with O2, K3Fe(CN)6 or methylene blue); Pseudomonas putida [McIntire 1985]
- 4-cresol + acceptor + H2O -> 4-hydroxybenzaldehyde + reduced acceptor (the enzyme catalyzes both 4-cresol hydroxylation and further oxidation of the product, 4-hydroxybenzyl alcohol to 4-hydroxybenzaldehyde); Pseudomonas putida [Hopper 1977, Hopper 1978, McIntire 1980, McIntire 1985, Cunane 2000, Efimov 2001]
- 4-cresol + acceptor + H2O -> 4-hydroxybenzaldehyde + reduced acceptor (via intermediate 4-hydroxybenzylalcohol); Pseudomonas putida [Cunane 2005]
- 4-cresol + acceptor + H2O acceptor: azurin; products: 4-hydroxybenzaldehyde + reduced acceptor; Pseudomonas putida [Hopper 1985]
- 4-cresol + azurin + H2O azurin is the physiological acceptor; products: 4-hydroxybenzaldehyde + reduced azurin; Pseudomonas putida [Hopper 1985]
- 4-cresol + Fe3+ + H2O -> 4-hydroxybenzaldehyde + Fe2+ (PCMH catalyzes both the hydroxylation of 4-cresol to 4-hydroxybenzyl alcohol and the subsequent oxidation of the latter to 4-hydroxybenzaldehyde in the presence of artificial electron acceptors); Geobacter metallireducens [Johannes 2008]
- 4-cresol + ferricenium + H2O -> 4-hydroxybenzyl alcohol + ferrocenium (PCMH catalyzes both p-cresol hydroxylation and p-hydroxybenzyl alcohol oxidation and uses NAD+, NADP+, ferricenium, or phenazine methosulfate as electron acceptors); Geobacter metallireducens [Peters 2007]
- 4-cresol + NAD(P)+ + H2O -> 4-hydroxybenzyl alcohol + NAD(P)H (PCMH catalyzes both p-cresol hydroxylation and p-hydroxybenzyl alcohol oxidation and uses NAD+, NADP+, ferricenium, or phenazine methosulfate as electron acceptors); Geobacter metallireducens [Peters 2007]
- 4-cresol + phenazine methosulfate + H2O -> 4-hydroxybenzyl alcohol + reduced phenazine methosulfate; Pseudomonas putida [McIntire 1985]
- 4-cresol + phenazine methosulfate + H2O -> 4-hydroxybenzyl alcohol + reduced phenazine methosulfate (PCMH catalyzes both p-cresol hydroxylation and p-hydroxybenzyl alcohol oxidation and uses NAD+, NADP+, ferricenium, or phenazine methosulfate as electron acceptors); Geobacter metallireducens [Peters 2007]
- 4-ethylphenol + acceptor + H2O -> 1-(4'-hydroxyphenyl)ethanol + reduced acceptor; denitrifying bacterium, denitrifying bacterium PC-07, Pseudomonas putida, Pseudomonas putida NCIB 9869 [Bossert 1989, Hopper 1977, McIntire 1985, McIntire 1987, Keat 1978]
- 4-ethylphenol + acceptor + H2O -> 1-(4'-hydroxyphenyl)ethanol + reduced acceptor (stereochemistry; product: 65-70% of the (S)-(-)-isomer); Pseudomonas putida [McIntire 1984]
- 4-hydroxybenzyl alcohol + acceptor -> 4-hydroxybenzaldehyde + reduced acceptor; denitrifying bacterium, denitrifying bacterium PC-07, Pseudomonas putida, Pseudomonas putida NCIB 9869 [Bossert 1989, Hopper 1977, Hopper 1978, McIntire 1985, Keat 1978, Cunane 2000]
- 4-hydroxybenzyl alcohol + Fe3+ + H2O -> 4-hydroxybenzaldehyde + Fe2+ (PCMH catalyzes both the hydroxylation of 4-cresol to 4-hydroxybenzyl alcohol and the subsequent oxidation of the latter to 4-hydroxybenzaldehyde in the presence of artificial electron acceptors); Geobacter metallireducens [Johannes 2008]
- 4-isopropylphenol + acceptor + H2O -> ?; Pseudomonas putida [McIntire 1985]
- 4-methyl-1-naphthol + acceptor + H2O -> ?; Pseudomonas putida [McIntire 1985]
- 4-methyl-3-nitrophenol + acceptor + H2O -> 2-nitro-4-hydroxybenzaldehyde + reduced acceptor; Pseudomonas putida [McIntire 1985]
- 4-methylcatechol + acceptor + H2O -> 3,4-dihydroxybenzaldehyde + reduced acceptor; denitrifying bacterium, Pseudomonas putida [Bossert 1989, McIntire 1985]
- 4-methylphenol + phenazine methosulfate + H2O -> 4-hydroxybenzaldehyde + reduced phenazine methosulfate + H+; Pseudomonas putida, Pseudomonas putida NCIMB 9866 [Chen 2014b]
- 4-n-propylphenol + acceptor + H2O -> ?; Pseudomonas putida [McIntire 1985]

Cofactors:
- only traces of activity with 6-Br-FAD, iso-FAD, 5-deaza-FAD, 6-amino-FAD, or 6-hydroxy-FAD as cofactor; Pseudomonas putida [Efimov 2005]
- 2'-deoxy-FAD (strong binding but significantly reduced activity); Pseudomonas putida [Efimov 2005]
- 8alpha-O-tyrosyl-FAD (the covalently bound flavin is 8alpha-O-tyrosyl-FAD); Pseudomonas putida [McIntire 1980, McIntire 1981]
- cytochrome (the enzyme complex shows a a unique alphaalpha'beta2 subunit composition, with beta representing a c-type cytochrome); Geobacter metallireducens [Johannes 2008]
- cytochrome c (a flavocytochrome c); denitrifying bacterium, Pseudomonas putida [Bossert 1989, Hopper 1977, Shamala 1986, Cunane 2000]
- cytochrome c (active in 4-cresol oxidation); Geobacter metallireducens [Peters 2007]
- cytochrome c (electron-transfer properties of the flavin and heme components); Pseudomonas putida [Bhattacharyya 1985]
- cytochrome c (enzyme contains covalently bound flavin and a type c cytochrome); Pseudomonas putida [McIntire 1980, McIntire 1985]
- cytochrome c (enzyme has 2 subunits, one is a c-cytochrome and the other a flavoprotein); Pseudomonas putida [Hopper 1977]
- cytochrome c (redox potential of cytochrome c); Pseudomonas putida, Comamonas testosteroni, Pseudomonas alcaligenes [Hopper 1983]
- cytochrome c (the cytochrome subunit is necessary for covalent FAD attachment to the flavoprotein subunit); Pseudomonas putida [Kim 1995]
- FAD; Pseudomonas putida, Geobacter metallireducens [Efimov 2004a, Efimov 2004b, Cunane 2005, Efimov 2005, Peters 2007]
- FAD (FAD is covalently attached to Tyr384 of the alpha subunit. Covalent flavinylation occurs by a self-catalytic mechanism. The cytochrome subunit is necessary for covalent FAD attachment to the flavoprotein subunit); Pseudomonas putida [Kim 1995]
- FAD (FAD is covalently attached to Tyr384. The mutant Y384F of the flavoprotein subunit displays stoichiometric noncovalent FAD binding); Pseudomonas putida [Efimov 2001]
- FAD (a flavocytochrome c); denitrifying bacterium, Pseudomonas putida [Bossert 1989, Hopper 1977, Shamala 1986, Cunane 2000]
- FAD (electron-transfer properties of the flavin and heme components); Pseudomonas putida [Bhattacharyya 1985]
- FAD (enzyme contains covalently bound flavin and a cytochrome c); Pseudomonas putida [McIntire 1980]
- FAD (enzyme has 2 subunits, one is a c-cytochrome and the other a flavoprotein); Pseudomonas putida [Hopper 1977]
- FAD (the enzyme complex shows a unique alphaalpha'beta2 subunit composition, with alpha and alpha' representing isoforms of the FAD-containing subunit, one FAD is covalently linked to Tyr394 of the alpha subunit. In contrast, the alpha' subunit does not contain any FAD cofactor and is therefore considered to be catalytically inactive); Geobacter metallireducens [Johannes 2008]
- FAD (wild type enzyme and recombinant enzyme contains covalently bound FAD); Pseudomonas putida [Kim 1994]
- heme (wild type enzyme and recombinant enzyme contains covalently bound heme); Pseudomonas putida [Kim 1994]
- menaquinone (active in 4-hydroxybenzyl alcohol oxidation); Geobacter metallireducens [Peters 2007]
- NAD+; Geobacter metallireducens [Peters 2007]
- NADP+; Geobacter metallireducens [Peters 2007]
- phenazine methosulfate; Geobacter metallireducens [Peters 2007]

Metals and ions:
- copper (contains one copper atom per molecule); Pseudomonas putida [Causer 1984]
- Fe2+ (a cytochrome c-containing enzyme); Geobacter metallireducens [Peters 2007]
- Fe2+ (cytochrome c-containing enzyme); Geobacter metallireducens [Johannes 2008]

Inhibitors (-):
- 4-Hydroxybenzyl alcohol (mixed-type inhibition of 4-cresol oxidation); Geobacter metallireducens [Johannes 2008]

Ki:
- 0.018 mM for 4-Hydroxybenzyl alcohol (competitive inhibition); Geobacter metallireducens [Johannes 2008]
- 0.235 mM for 4-Hydroxybenzyl alcohol (uncompetitive inhibition); Geobacter metallireducens [Johannes 2008]

KM:
- effect of pH-value and ionic strength on KM-value; Pseudomonas putida [McIntire 1985]
- 0.0017 mM for 4-Cresol; Geobacter metallireducens [Johannes 2008]
- 0.0027 mM for 4-Hydroxybenzyl alcohol; Geobacter metallireducens [Johannes 2008]
- 0.0036 mM for 4-Cresol (hydroxylase B); Pseudomonas putida [Keat 1978]
- 0.0073 mM for 4-Cresol; Pseudomonas putida [Hopper 1977]
- 0.015 mM for 4-Cresol (hydroxylase B, 4-hydroxybenzyl alcohol); Pseudomonas putida [Keat 1978]
- 0.016 mM for 4-Cresol (hydroxylase A); Pseudomonas putida [Keat 1978]
- 0.0173 mM for 2,4-Xylenol; Pseudomonas putida [Hopper 1977]
- 0.02 mM for 2,4-dimethyl phenol; denitrifying bacterium [Bossert 1989]
- 0.0264 mM for phenazine methosulfate (reaction with 4-n-propylphenol); Pseudomonas putida [McIntire 1985]
- 0.027 mM for 4-Hydroxybenzyl alcohol (hydroxylase A); Pseudomonas putida [Keat 1978]
- 0.0476 mM for 4-Hydroxybenzyl alcohol; Pseudomonas putida [Hopper 1977]
- 0.072 mM for 3,4-xylenol; Pseudomonas putida [Hopper 1977]
- 0.11 mM for 4-Cresol; denitrifying bacterium [Bossert 1989]
- 0.17 mM for 4-Hydroxybenzyl alcohol; denitrifying bacterium [Bossert 1989]
- 0.26 mM for 4-methylcatechol; denitrifying bacterium [Bossert 1989]
- 0.27 mM for 3,4-dimethyl phenol; denitrifying bacterium [Bossert 1989]
- 0.36 mM for 4-Ethylphenol; Pseudomonas putida [Hopper 1977]
- 0.366 mM for phenazine methosulfate (reaction with 2-bromo-4-methylphenol); Pseudomonas putida [McIntire 1985]
- 1.94 mM for phenazine methosulfate (reaction with 4-ethylphenol); Pseudomonas putida [McIntire 1985]
- 2.17 mM for 4-Ethylphenol; denitrifying bacterium [Bossert 1989]
- 3.26 mM for phenazine methosulfate (reaction with 4-hydroxybenzyl alcohol); Pseudomonas putida [McIntire 1985]
- 5.23 mM for phenazine methosulfate (reaction with 2,4-dimethylphenol); Pseudomonas putida [McIntire 1985]
- 6.76 mM for phenazine methosulfate (reaction with 4-cresol); Pseudomonas putida [McIntire 1985]

kcat:
- steady-state and stopped-flow kinetic measurements of the primary deuterium isotope effect; Pseudomonas putida [McIntire 1987]
- 121 s-1 for 4-Cresol (FAD cofactor, pH 7, 25°C); Pseudomonas putida [Efimov 2005]
- 121 s-1 for 4-Cresol (native enzyme, pH 7, 25°C); Pseudomonas putida [Efimov 2004a, Efimov 2004b]
- 2.4 s-1 for 4-Cresol (R474K mutant enzyme, pH 7, 25°C); Pseudomonas putida [Efimov 2004b]
- 20 s-1 for 4-Cresol (2-deoxy-FAD cofactor, pH 7, 25°C); Pseudomonas putida [Efimov 2005]
- 3.8 s-1 for 4-Cresol (Y384F mutant enzyme, pH 7, 25°C); Pseudomonas putida [Efimov 2004a]

Specific activity:
- 0.01 µmol/min/mg (cell extract, substrate 4-hydroxybenzyl alcohol); Geobacter metallireducens [Peters 2007]
- 0.025 µmol/min/mg (cell extract, substrate 4-cresol); Geobacter metallireducens [Peters 2007]
- 0.432 µmol/min/mg; denitrifying bacterium [Bossert 1989]
- 18.03 µmol/min/mg; Pseudomonas putida [Koerber 1985]
- 2.2 µmol/min/mg (purified soluble components including the active site of the enzyme membrane complex); Geobacter metallireducens [Johannes 2008]
- 6.78 µmol/min/mg (hydroxylase B); Pseudomonas putida [Keat 1978]
- 7.52 µmol/min/mg; Pseudomonas putida [Hopper 1977]
- 9.95 µmol/min/mg (hydroxylase A); Pseudomonas putida [Keat 1978]

Function:
- transcriptional regulation of the pchACXF operon by PchR, a putative sigma54-dependent regulator, overview. Phenol does not activate the regulator of PC24, and both regulators respond similarly to p-cresol; Pseudomonas fluorescens [Joesaar 2010]
- transcriptional regulation of the pchACXF operon by PchR, a putative sigma54-dependent regulator, overview. Phenol is a more efficient effector for PchR of PC18 than p-cresol; Pseudomonas fluorescens [Joesaar 2010]
- malfunction (using a gene-knockout it is shown that PCMH-encoding gene pchF is necessary for the catabolism of 2,4-xylenol); Pseudomonas putida [Chen 2014a]
- metabolism (PCMH is a key enzyme responsible for the catabolism of p-cresol via the protocatechuate ortho pathway, pathway overview); Pseudomonas fluorescens [Joesaar 2010]
- metabolism (the enzyme is necessary for 2,4-xylenol catabolism); Pseudomonas putida [Chen 2014b]

Expression:
- different induction patterns of strains PC18 and PC24 are caused by differences in the PchR regulators of these strains; Pseudomonas fluorescens [Joesaar 2010]
- up-regulated (PCMH of strain PC18 is induced during growth on phenol); Pseudomonas fluorescens [Joesaar 2010]

Localisation:
- cytoplasm low activity; Pseudomonas putida [Hopper 1985]
- membrane (a tightly membrane-bound PCMH complex exists in anaerobic organisms in contrast to aerobic ones, where the enzyme is soluble and periplasmic, nevertheless the membrane complex has soluble components, overview); Geobacter metallireducens [Johannes 2008]
- membrane (a tightly membrane-bound PCMH complex exists in anaerobic organisms in cotrast to aerobic ones, where the enzyme is soluble and periplasmic, overview); Geobacter metallireducens [Peters 2007]
- periplasm (the 9200 Da c-type cytochrome subunit from Pseudomonas putida NCIMB 9869, overexpressed in recombinant form in Pseudomonas aeruginosa PAO1-LAC); Pseudomonas putida [Cronin 2000]
- periplasm highest activity; Pseudomonas putida [Hopper 1985]

Variants:
- apo-PchF[Y384F] (the mutant Y384F of the flavoprotein subunit displays stoichiometric noncovalent FAD binding. The mutant flavoprotein subunit associates with the cytochrome subunit, although not as avidly as the wild-type flavoprotein subunit containing covalently bound FAD); Pseudomonas putida [Efimov 2001]
- R474K (reduced rate of FAD binding, strongly reduced activity); Pseudomonas putida [Efimov 2004b]
- Y384F (strongly decreased activity); Pseudomonas putida [Efimov 2004a]

Subunits:
- the enzyme complex shows a unique alphaalpha'beta2 subunit composition, with alpha and alpha' representing isoforms of the FAD-containing subunit and beta representing a c-type cytochrome; Geobacter metallireducens [Johannes 2008]
- the subunit dissociation is strongly dependent on ionic strength in the oxidized form of the enzyme but not in the reduced form; Pseudomonas putida [Koerber 1985]
- unusual asymmetric architecture, with an unique alphaalpha'beta2 subunit composition, and the membrane association of PCMH might be important for alternative electron transfer routes to either cytochrome c, in the case of 4-cresol oxidation, or to menaquinone, in the case of p-hydroxybenzyl alcohol oxidation, overview; Geobacter metallireducens [Peters 2007]
- dimer (2 * 56000, hydroxylase B, SDS-PAGE after incubation with mercaptoethanol); Pseudomonas putida [Keat 1978]
- dimer (2 * 56000, one subunit is a c-cytochrome and the other a flavoprotein, SDS-PAGE after incubation with SDS and mercaptoethanol); Pseudomonas putida [Hopper 1977]
- dimer (2 * 58000, hydroxylase A, SDS-PAGE after incubation with mercaptoethanol); Pseudomonas putida [Keat 1978]
- tetramer (alpha, beta, 2 * 58000 + 2 * 10000, c-type cytochrome subunit PchC (beta) and two flavoprotein subunits PchF (alpha)); Pseudomonas putida [Efimov 2004a]
- tetramer (alpha, beta, 2 * 58700 + 2 * 9200, c-type cytochrome subunit PchC (beta) and two flavoprotein subunits PchF (alpha)); Pseudomonas putida [Efimov 2005]
- tetramer (alpha, beta, 2 * 59500 + 2 * 9200, c-type cytochrome subunit PchC (beta) and two flavoprotein subunits PchF (alpha)); Pseudomonas putida [Efimov 2004b]
- tetramer (alpha2,beta2, 2 * 8500 + 2 * 49000, 95000 Da cytochrome subunit and 49000 Da flavoprotein subunit, amino acid analysis); Pseudomonas putida [Shamala 1986]
- tetramer (alpha2beta2, 2 * 58700 + 2 * 9200, c-type cytochrome subunit PchC (beta) and two flavoprotein subunits PchF (alpha)); Pseudomonas putida [Cunane 2005]
- tetramer (alpha2beta2, 2 * 8780 + 2 * 48600, 8780 Da cytochrome subunit and 48600 Da flavoprotein subunit, amino acid analysis); Pseudomonas putida [McIntire 1986]

References:
[Bossert 1989] Bossert, I.D.; Whited, G.; Gibson, D.T.; Young, L.Y. Anaerobic oxidation of p-cresol mediated by a partially purified methylhydroxylase from a denitrifying bacterium (1989), J. Bacteriol., 171, 2956-2962.
[Hopper 1977] Hopper, D.J.; Taylor, D.G. The purification and properties of p-cresol-(acceptor) oxidoreductase (hydroxylating), a flavocytochrome from Pseudomonas putida (1977), Biochem. J., 167, 155-162.
[Hopper 1978] Hopper, D.J. Incorporation of [18O]water in the formation of p-hydroxybenzyl alcohol by the p-cresol methylhydroxylase from Pseudomonas putida (1978), Biochem. J., 175, 345-347.
[McIntire 1980] McIntire, W.; Edmondson, D.E.; Singer, T.P.; Hopper, D.J. 8 alpha-O-Tyrosyl-FAD: a new form of covalently bound flavin from p-cresol methylhydroxylase (1980), J. Biol. Chem., 255, 6553-6555.
[McIntire 1981] McIntire, W.; Edmondson, D.E.; Hopper, D.J.; Singer, T.P. 8 alpha-(O-Tyrosyl)flavin adenine dinucleotide, the prosthetic group of bacterial p-cresol methylhydroxylase (1981), Biochemistry, 20, 3068-3075.
[Hopper 1983] Hopper, D.J. Redox potential of the cytochrome c in the flavocytochrome p-cresol methylhydroxylase (1983), FEBS Lett., 161, 100-102.
[Causer 1984] Causer, M.J.; Hopper, D.J.; McIntire, W.S.; Singer, T.P. Azurin from Pseudomonas putida: an electron acceptor for p-cresol methylhydroxylase (1984), Biochem. Soc. Trans., 12, 1131-1132.
[McIntire 1984] McIntire, W.; Hopper, D.J.; Craig, J.C.; Everhart, E.T.; Webster, R.V.; Causer, M.J.; Singer, T.P. Stereochemistry of 1-(4-hydroxyphenyl)ethanol produced by hydroxylation of 4-ethylphenol by p-cresol methylhydroxylase (1984), Biochem. J., 224, 617-621.
[Hopper 1985] Hopper, D.J.; Jones, M.R.; Causer, M.J. Periplasmic location of p-cresol methylhydroxylase in Pseudomonas putida (1985), FEBS Lett., 182, 485-488.
[Bhattacharyya 1985] Bhattacharyya, A.; Tollin, G.; McIntire, W.; Singer, T.P. Laser-flash-photolysis studies of p-cresol methylhydroxylase. Electron-transfer properties of the flavin and haem components (1985), Biochem. J., 228, 337-345.
[Shamala 1985] Shamala, N.; Lim, L.W.; Mathews, F.S. Preliminary X-ray study of p-cresol methylhydroxylase (flavocytochrome c) from Pseudomonas putida N.C.I.B. 9869 (1985), J. Mol. Biol., 183, 517-518.
[McIntire 1985] McIntire, W.; Hopper, D.J.; Singer, T.P. p-Cresol methylhydroxylase. assay and general properties (1985), Biochem. J., 228, 325-335.
[Koerber 1985] Koerber, S.C.; McIntire, W.; Bohmont, C.; Singer, T.P. Resolution of the flavocytochrome p-cresol methylhydroxylase into subunits and reconstitution of the enzyme (1985), Biochemistry, 24, 5276-5280.
[Kim 1994] Kim, J.; Fuller, J.H.; Cecchini, G.; McIntire, W.S. Cloning, sequencing, and expression of the structural genes for the cytochrome and flavoprotein subunits of p-cresol methylhydroxylase from two strains of Pseudomonas putida (1994), J. Bacteriol., 176, 6349-6361.
[Shamala 1986] Shamala, N.; Lim, L.W.; Mathews, F.S.; McIntire, W.; Singer, T.P.; Hopper, D.J. Structure of an intermolecular electron-transfer complex: p-cresol methylhydroxylase at 6.0-A resolution (1986), Proc. Natl. Acad. Sci. USA, 83, 4626-4630.
[McIntire 1986] McIntire, W.; Singer, T.P.; Smith, A.J.; Mathews, F.S. Amino acid and sequence analysis of the cytochrome and flavoprotein subunits of p-cresol methylhydroxylase (1986), Biochemistry, 25, 5975-5981.
[McIntire 1987] McIntire, W.S.; Hopper, D.J.; Singer, T.P. Steady-state and stopped-flow kinetic measurements of the primary deuterium isotope effect in the reaction catalyzed by p-cresol methylhydroxylase (1987), Biochemistry, 26, 4107-4117.
[Keat 1978] Keat, M.J.; Hopper, D.J. p-Cresol and 3,5-xylenol methylhydroxylases in Pseudomonas putida N.C.I.B. 9896 (1978), Biochem. J., 175, 649-658.
[Cunane 2000] Cunane, L.M.; Chen, Z.W.; Shamala, N.; Mathews, F.S.; Cronin, C.N.; McIntire, W.S. Structures of the flavocytochrome p-cresol methylhydroxylase and its enzyme-substrate complex: Gated substrate entry and proton relays support the proposed catalytic mechanism (2000), J. Mol. Biol., 295, 357-374.
[Engst 1999] Engst, S.; Kuusk, V.; Efimov, I.; Cronin, C.N.; McIntire, W.S. Properties of p-cresol methylhydroxylase flavoprotein overproduced by Escherichia coli (1999), Biochemistry, 38, 16620-16628.
[Kim 1995] Kim, J.; Fuller, J.H.; Kuusk, V.; Cunane, L.; Chen, Z.; Mathews, F.S.; McIntire, W.S. The cytochrome subunit is necessary for covalent FAD attachment to the flavoprotein subunit of p-cresol methylhydroxylase (1995), J. Biol. Chem., 270, 31202-31209.
[Efimov 2001] Efimov, I.; Cronin, C.N.; McIntire, W.S. Effects of noncovalent and covalent FAD binding on the redox and catalytic properties of p-cresol methylhydroxylase (2001), Biochemistry, 40, 2155-2166.
[Cronin 2000] Cronin, C.N.; McIntire, W.S. Heterologous expression in Pseudomonas aeruginosa and purification of the 9.2-kDa c-type cytochrome subunit of p-cresol methylhydroxylase (2000), Protein Expr. Purif., 19, 74-83.
[Efimov 2004a] Efimov, I.; McIntire, W.S. A study of the spectral and redox properties and covalent flavinylation of the flavoprotein component of p-cresol methylhydroxylase reconstituted with FAD analogues (2004), Biochemistry, 43, 10532-10546.
[Efimov 2004b] Efimov, I.; Cronin, C.N.; Bergmann, D.J.; Kuusk, V.; McIntire, W.S. Insight into covalent flavinylation and catalysis from redox, spectral, and kinetic analyses of the R474K mutant of the flavoprotein subunit of p-cresol methylhydroxylase (2004), Biochemistry, 43, 6138-6148.
[Cunane 2005] Cunane, L.M.; Chen, Z.W.; McIntire, W.S.; Mathews, F.S. p-Cresol methylhydroxylase: alteration of the structure of the flavoprotein subunit upon its binding to the cytochrome subunit (2005), Biochemistry, 44, 2963-2973.
[Efimov 2005] Efimov, I.; McIntire, W.S. Relationship between charge-transfer interactions, redox potentials, and catalysis for different forms of the flavoprotein component of p-cresol methylhydroxylase (2005), J. Am. Chem. Soc., 127, 732-741.
[Peters 2007] Peters, F.; Heintz, D.; Johannes, J.; van Dorsselaer, A.; Boll, M. Genes, enzymes, and regulation of para-cresol metabolism in Geobacter metallireducens (2007), J. Bacteriol., 189, 4729-4738.
[Johannes 2008] Johannes, J.; Bluschke, A.; Jehmlich, N.; von Bergen, M.; Boll, M. Purification and characterization of active site components of the putative p-cresol methylhydroxylase membrane complex from Geobacter metallireducens (2008), J. Bacteriol., 190, 6493-6500.
[Joesaar 2010] Joesaar, M.; Heinaru, E.; Viggor, S.; Vedler, E.; Heinaru, A. Diversity of the transcriptional regulation of the pch gene cluster in two indigenous p-cresol-degradative strains of Pseudomonas fluorescens (2010), FEMS Microbiol. Ecol., 72, 464-475.
[Chen 2014a] Chen, Y.F.; Chao, H.; Zhou, N.Y. The catabolism of 2,4-xylenol and p-cresol share the enzymes for the oxidation of para-methyl group in Pseudomonas putida NCIMB 9866 (2014), Appl. Microbiol. Biotechnol., 98, 1349-1356.
[Chen 2014b] Chen, Y.; Chao, H.; Zhou, N. The catabolism of 2,4-xylenol and p-cresol share the enzymes for the oxidation of para-methyl group in Pseudomonas putida NCIMB 9866 (2014), Appl. Microbiol. Biotechnol., 98, 1349-1356 .